Regulon: ArsR regulon
Organism: Mycobacterium smegmatis str. MC2 155
Source: RegPrecise 3
Regulator type: Transcription factor
Regulation mode: repressor
Size: 4 genes in 2 operons
Method: comparative genomics reconstruction; positions are relative to the first gene's start codon
Biological process: Arsenic resistance
Effector: Arsenite; Arsenate
Regulator family: ArsR
Regulator locus tag: MSMEG_1173
Regulog: ArsR - Mycobacteriaceae

Regulated operons:
Operon arsR-arsB-arsC
  Site: TATCGATATATGTCAATA at -25 (score 6.1)
  arsR (MSMEG_1173): Arsenic resistance transcriptional regulator ArsR, ArsR family
  arsB (MSMEG_1172): Arsenite efflux membrane protein
  arsC (MSMEG_1171): Arsenate reductase (EC 1.20.4.1)
Operon arsR
  Sites: TTTCGACATATGTCGAAC at -81 (score 4.9); TTTCGATATATGTCAATA at -37 (score 5.6)
  arsR (MSMEG_1175): Arsenic resistance transcriptional regulator ArsR, ArsR family
